# protein eyes shut
KEGG ortholog K19601
Symbol: EYS

[Diseases]
* Retinitis pigmentosa (H00527)

[Functional classification]
* KEGG Orthology (KO) > Brite Hierarchies > Protein families: signaling and cellular processes > Domain-containing proteins not elsewhere classified
* Domain-containing proteins not elsewhere classified > Laminin domain-containing proteins > Laminin G domain-containing proteins

[Genes in model organisms]
* Homo sapiens (human): EYS
* Drosophila melanogaster (fruit fly): eys
* Danio rerio (zebrafish): eys

[References]
* Abd El-Aziz MM et al. EYS, encoding an ortholog of Drosophila spacemaker, is mutated in autosomal recessive retinitis pigmentosa. Nat Genet 40:1285-7 (2008) doi:10.1038/ng.241
* Husain N et al. The agrin/perlecan-related protein eyes shut is essential for epithelial lumen formation in the Drosophila retina. Dev Cell 11:483-93 (2006) doi:10.1016/j.devcel.2006.08.012
